Doxorubicin (part 7 of 10)
Mus musculus, Comparative Toxicogenomics Database, MeSH D004317

- Huang Qi affects the reaction [[Doxorubicin affects amino acid metabolic process] which affects the abundance of Ornithine], in Serum (PMID 36587877)
- [Huang Qi co-treated with fuzi drug herbal] affects the reaction [[Doxorubicin affects amino acid metabolic process] which affects the abundance of Arginine], in Serum (PMID 36587877)
- [Huang Qi co-treated with fuzi drug herbal] affects the reaction [[Doxorubicin affects amino acid metabolic process] which affects the abundance of Tyrosine], in Serum (PMID 36587877)
- corosolic acid inhibits the reaction [[Doxorubicin results in increased negative regulation of protein serine/threonine kinase activity] which results in decreased AMP-activated protein kinase activity], in Heart Ventricles (PMID 34296331)
- [Doxorubicin results in increased negative regulation of protein serine/threonine kinase activity] which results in decreased AMP-activated protein kinase activity, in Heart Ventricles (PMID 34296331)
- Doxorubicin results in decreased angiogenesis, in Peritoneum (PMID 29775573)
- indole-3-carbinol promotes the reaction [Doxorubicin results in decreased angiogenesis], in Cell Line, Tumor (PMID 29775573)
- Doxorubicin results in decreased antral ovarian follicle growth, in Ovarian Follicle (PMID 36925030)
- Resveratrol inhibits the reaction [Doxorubicin results in decreased antral ovarian follicle growth], in Ovarian Follicle (PMID 36925030)
- Doxorubicin results in increased apoptotic cell clearance, in Lower Extremity (PMID 17187072)
- Doxorubicin results in increased apoptotic chromosome condensation, in Myocytes, Cardiac, Cell Nucleus (PMID 30142312)
- erucic acid inhibits the reaction [Doxorubicin results in increased apoptotic chromosome condensation], in Myocytes, Cardiac, Cell Nucleus (PMID 30142312)
- Doxorubicin inhibits the reaction [Quercetin results in increased apoptotic DNA fragmentation], in Skin, Cell Line, Tumor (PMID 15538571)
- Acetylcysteine inhibits the reaction [Doxorubicin results in increased apoptotic nuclear changes], in Muscle, Smooth, Vascular (PMID 31158416)
- Acetylcysteine inhibits the reaction [Doxorubicin results in increased apoptotic nuclear changes], in Endothelium, Vascular (PMID 31158416)
- Doxorubicin results in increased apoptotic nuclear changes, in Cell Line, Tumor (PMID 30543781)
- Doxorubicin results in increased apoptotic nuclear changes, in Muscle, Smooth, Vascular (PMID 31158416)
- Doxorubicin results in increased apoptotic nuclear changes, in Endothelium, Vascular (PMID 31158416)
- Doxorubicin results in increased apoptotic nuclear changes, in Heart (PMID 34713381)
- SIRT6 gene mutant form promotes the reaction [Doxorubicin results in increased apoptotic nuclear changes], in Heart (PMID 34713381)
- 5-amino-7-(cyclohexylamino)-1-ethyl-6-fluoro-4-oxo-1,4-dihydroquinoline-3-carboxylic acid inhibits the reaction [Doxorubicin results in increased apoptotic process], in Myocytes, Cardiac (PMID 32075913)
- 5-hydroxydecanoic acid inhibits the reaction [Sildenafil Citrate inhibits the reaction [Doxorubicin results in increased apoptotic process]], in Myocytes, Cardiac (PMID 15811867)
- 6-chloro-2,3,4,9-tetrahydro-1H-carbazole-1-carboxamide inhibits the reaction [Resveratrol inhibits the reaction [Doxorubicin results in increased apoptotic process]], in Muscles (PMID 26450947)
- Acetylcysteine inhibits the reaction [Doxorubicin results in increased apoptotic process], in Myocytes, Cardiac, Cells, Cultured (PMID 29061315)
- Canagliflozin inhibits the reaction [Doxorubicin results in increased apoptotic process], in Heart (PMID 39631538)
- cibinetide inhibits the reaction [Doxorubicin results in increased apoptotic process], in Mesenchymal Stem Cells, Cells, Cultured (PMID 32335150)
- [Dexamethasone co-treated with Doxorubicin] results in increased apoptotic process, in Hematopoietic Stem Cells (PMID 7969078)
- Dexamethasone inhibits the reaction [IL6 protein promotes the reaction [Doxorubicin results in increased apoptotic process]], in Myeloid Cells, Cell Line, Tumor (PMID 7517174)
- Doxorubicin affects apoptotic process, in Myocytes, Cardiac (PMID 24812279)
- Doxorubicin inhibits the reaction [Quercetin results in increased apoptotic process], in Skin, Cell Line, Tumor (PMID 15538571)
- Doxorubicin promotes the reaction [indole-3-carbinol results in increased apoptotic process], in Cell Line, Tumor (PMID 29775573)
- Doxorubicin results in increased apoptotic process, in Cell Line, Tumor (PMID 29775573)
- Doxorubicin results in increased apoptotic process, in Hematopoietic Stem Cells (PMID 7969078)
- Doxorubicin results in increased apoptotic process, in Myocytes, Cardiac, Cells, Cultured (PMID 29061315)
- Doxorubicin results in increased apoptotic process, in Myeloid Cells, Cell Line, Tumor (PMID 7517174)
- Doxorubicin results in increased apoptotic process, in Myocytes, Cardiac (PMID 15811867, 22763982, 28608983)
- Doxorubicin results in increased apoptotic process, in Heart Ventricles, Myocardium (PMID 20543097)
- Doxorubicin results in increased apoptotic process, in Lymphoid Tissue (PMID 12227071)
- Doxorubicin results in increased apoptotic process, in Myocardium (PMID 35979984, 36805482, 39089415)
- Doxorubicin results in increased apoptotic process, in Muscles (PMID 26450947)
- Doxorubicin results in increased apoptotic process, in Liver (PMID 36811345)
- Doxorubicin results in increased apoptotic process, in Bone Marrow (PMID 29775573)
- Doxorubicin results in increased apoptotic process, in Heart (PMID 32434049, 39631538)
- Doxorubicin results in increased apoptotic process, in Heart, Myocytes, Cardiac (PMID 31570982)
- Doxorubicin results in increased apoptotic process, in Mesenchymal Stem Cells, Cells, Cultured (PMID 32335150)
- Doxorubicin results in increased apoptotic process, in Connective Tissue Cells, Cell Line, Tumor (PMID 32846153)
- Doxorubicin results in increased apoptotic process, in Ovarian Follicle (PMID 36925030)
- Doxorubicin results in increased apoptotic process, in Liver, Cell Line (PMID 36811345)
- [Doxorubicin results in increased apoptotic process] which results in increased cleavage of CASP3 protein, in Ovarian Follicle (PMID 36925030)
- Folic Acid inhibits the reaction [Doxorubicin results in increased apoptotic process], in Myocytes, Cardiac (PMID 28608983)
- genipin promotes the reaction [Doxorubicin results in increased apoptotic process], in Myocytes, Cardiac, Cells, Cultured (PMID 29061315)
- IL6 protein promotes the reaction [Doxorubicin results in increased apoptotic process], in Myeloid Cells, Cell Line, Tumor (PMID 7517174)
- indole-3-carbinol inhibits the reaction [Doxorubicin results in increased apoptotic process], in Bone Marrow (PMID 29775573)
- indole-3-carbinol promotes the reaction [Doxorubicin results in increased apoptotic process], in Cell Line, Tumor (PMID 29775573)
- Micafungin inhibits the reaction [Doxorubicin results in increased apoptotic process], in Myocardium (PMID 39089415)
- MIRLET7F-2 mRNA affects the reaction [Doxorubicin results in increased apoptotic process], in Heart, Myocytes, Cardiac (PMID 31570982)
- naringin inhibits the reaction [Doxorubicin results in increased apoptotic process], in Liver, Cell Line (PMID 36811345)
- naringin inhibits the reaction [Doxorubicin results in increased apoptotic process], in Liver (PMID 36811345)
- OTUD7B protein inhibits the reaction [Doxorubicin results in increased apoptotic process], in Myocytes, Cardiac (PMID 36639017)
- PRKN protein inhibits the reaction [Doxorubicin results in increased apoptotic process], in Heart (PMID 32434049)
- qiangxin inhibits the reaction [Doxorubicin results in increased apoptotic process], in Myocardium (PMID 36805482)
- Resveratrol inhibits the reaction [Doxorubicin results in increased apoptotic process], in Myocytes, Cardiac (PMID 22763982)
- Resveratrol inhibits the reaction [Doxorubicin results in increased apoptotic process], in Muscles (PMID 26450947)
- Resveratrol inhibits the reaction [[Doxorubicin results in increased apoptotic process] which results in increased cleavage of CASP3 protein], in Ovarian Follicle (PMID 36925030)
- retinol palmitate inhibits the reaction [Doxorubicin results in increased apoptotic process], in Connective Tissue Cells, Cell Line, Tumor (PMID 32846153)
- SC-66 compound inhibits the reaction [SIRT4 protein inhibits the reaction [Doxorubicin results in increased apoptotic process]], in Heart (PMID 35134463)
- Sildenafil Citrate inhibits the reaction [Doxorubicin results in increased apoptotic process], in Myocytes, Cardiac (PMID 15811867)
- Sirolimus inhibits the reaction [SIRT4 protein inhibits the reaction [Doxorubicin results in increased apoptotic process]], in Heart (PMID 35134463)
- SIRT4 protein inhibits the reaction [Doxorubicin results in increased apoptotic process], in Heart (PMID 35134463)
- sirtinol inhibits the reaction [Resveratrol inhibits the reaction [Doxorubicin results in increased apoptotic process]], in Muscles (PMID 26450947)
- STAT3 gene mutant form promotes the reaction [Doxorubicin affects apoptotic process], in Myocytes, Cardiac (PMID 24812279)
- [STAT3 gene mutant form results in increased susceptibility to Doxorubicin] which results in increased apoptotic process, in Heart, Myocytes, Cardiac (PMID 24812279)
- Tadalafil inhibits the reaction [Doxorubicin results in increased apoptotic process], in Heart Ventricles, Myocardium (PMID 20543097)
- TRP53 protein mutant form affects the reaction [Doxorubicin affects apoptotic process], in Myocytes, Cardiac (PMID 24812279)
- zinc protoporphyrin inhibits the reaction [Resveratrol inhibits the reaction [Doxorubicin results in increased apoptotic process]], in Myocytes, Cardiac (PMID 22763982)
- Doxorubicin affects aspartate metabolic process, in Kidney (PMID 36100043)
- Doxorubicin affects aspartate metabolic process, in Lung (PMID 36100043)
- [Doxorubicin affects aspartate metabolic process] which results in increased abundance of Aspartic Acid, in Kidney (PMID 36100043)
- [Doxorubicin affects aspartate metabolic process] which results in increased abundance of Aspartic Acid, in Lung (PMID 36100043)
- Doxorubicin affects ATP metabolic process, in Myocardium (PMID 36805482)
- Doxorubicin affects ATP metabolic process, in Myocardium, Mitochondria (PMID 39089415)
- [Doxorubicin affects ATP metabolic process] which results in decreased abundance of Adenosine Triphosphate, in Myocardium (PMID 36805482)
- [Doxorubicin affects ATP metabolic process] which results in decreased abundance of Adenosine Triphosphate, in Myocardium, Mitochondria (PMID 39089415)
- Micafungin inhibits the reaction [[Doxorubicin affects ATP metabolic process] which results in decreased abundance of Adenosine Triphosphate], in Myocardium, Mitochondria (PMID 39089415)
- qiangxin inhibits the reaction [[Doxorubicin affects ATP metabolic process] which results in decreased abundance of Adenosine Triphosphate], in Myocardium (PMID 36805482)
- Doxorubicin affects attachment of spindle microtubules to kinetochore involved in meiotic chromosome segregation, in Oocytes (PMID 31368505)
- corosolic acid inhibits the reaction [Doxorubicin results in increased autophagosome-lysosome fusion], in Myocytes, Cardiac, Cell Line (PMID 34296331)
- Doxorubicin results in increased biological process involved in symbiotic interaction, in Intestines (PMID 32068018)
- [Doxorubicin results in increased biological process involved in symbiotic interaction] which results in increased abundance of Lipopolysaccharides, in Serum (PMID 32068018)
- [Doxorubicin results in increased biological process involved in symbiotic interaction] which results in increased abundance of Lipopolysaccharides, in Feces (PMID 32068018)
- Nanotubes, Carbon promotes the reaction [Doxorubicin results in increased biological process involved in symbiotic interaction], in Intestines (PMID 32068018)
- Nanotubes, Carbon promotes the reaction [[Doxorubicin results in increased biological process involved in symbiotic interaction] which results in increased abundance of Lipopolysaccharides], in Serum (PMID 32068018)
- Nanotubes, Carbon promotes the reaction [[Doxorubicin results in increased biological process involved in symbiotic interaction] which results in increased abundance of Lipopolysaccharides], in Feces (PMID 32068018)
- [Vancomycin co-treated with Neomycin co-treated with Cilastatin, Imipenem Drug Combination] inhibits the reaction [Doxorubicin results in increased biological process involved in symbiotic interaction], in Intestines (PMID 32068018)
- [Vancomycin co-treated with Neomycin co-treated with Cilastatin, Imipenem Drug Combination] inhibits the reaction [[Doxorubicin results in increased biological process involved in symbiotic interaction] which results in increased abundance of Lipopolysaccharides], in Feces (PMID 32068018)
- [Vancomycin co-treated with Neomycin co-treated with Cilastatin, Imipenem Drug Combination] inhibits the reaction [[Doxorubicin results in increased biological process involved in symbiotic interaction] which results in increased abundance of Lipopolysaccharides], in Serum (PMID 32068018)
- [Vancomycin co-treated with Neomycin co-treated with Cilastatin, Imipenem Drug Combination] inhibits the reaction [Nanotubes, Carbon promotes the reaction [Doxorubicin results in increased biological process involved in symbiotic interaction]], in Intestines (PMID 32068018)
- [Vancomycin co-treated with Neomycin co-treated with Cilastatin, Imipenem Drug Combination] inhibits the reaction [Nanotubes, Carbon promotes the reaction [[Doxorubicin results in increased biological process involved in symbiotic interaction] which results in increased abundance of Lipopolysaccharides]], in Feces (PMID 32068018)
- [Vancomycin co-treated with Neomycin co-treated with Cilastatin, Imipenem Drug Combination] inhibits the reaction [Nanotubes, Carbon promotes the reaction [[Doxorubicin results in increased biological process involved in symbiotic interaction] which results in increased abundance of Lipopolysaccharides]], in Serum (PMID 32068018)
- Doxorubicin affects butyrate metabolic process, in Heart (PMID 36100043)
- [Doxorubicin affects butyrate metabolic process] which results in increased abundance of 3-Hydroxybutyric Acid, in Heart (PMID 36100043)
- Doxorubicin affects carbohydrate derivative metabolic process, in Heart (PMID 36100043)
- [Doxorubicin affects carbohydrate derivative metabolic process] which results in decreased abundance of fructose-1,6-diphosphate, in Heart (PMID 36100043)
- [Doxorubicin affects carbohydrate derivative metabolic process] which results in decreased abundance of glucose-1-phosphate, in Heart (PMID 36100043)
- Doxorubicin affects carbohydrate metabolic process, in Heart (PMID 36100043)
- [Doxorubicin affects carbohydrate metabolic process] which results in increased abundance of 2-phosphoglycerate, in Heart (PMID 36100043)
- [Doxorubicin affects carbohydrate metabolic process] which results in increased abundance of 3-phosphoglycerate, in Heart (PMID 36100043)
- [Doxorubicin affects carbohydrate metabolic process] which results in increased abundance of 6-phosphogluconic acid, in Heart (PMID 36100043)
- [Doxorubicin affects carbohydrate metabolic process] which results in increased abundance of gluconic acid, in Heart (PMID 36100043)
- [Doxorubicin affects carbohydrate metabolic process] which results in increased abundance of sedoheptulose 7-phosphate, in Heart (PMID 36100043)
- Doxorubicin results in increased cardiac muscle atrophy, in Heart (PMID 35134463)
- SIRT4 protein inhibits the reaction [Doxorubicin results in increased cardiac muscle atrophy], in Heart (PMID 35134463)
- Doxorubicin results in decreased cardiac muscle contraction, in Heart (PMID 15811867)
- Doxorubicin results in decreased cardiac muscle contraction, in Heart Ventricles (PMID 20543097)
- Sildenafil Citrate inhibits the reaction [Doxorubicin results in decreased cardiac muscle contraction], in Heart (PMID 15811867)
- Tadalafil inhibits the reaction [Doxorubicin results in decreased cardiac muscle contraction], in Heart Ventricles (PMID 20543097)
- Doxorubicin results in decreased cardiac myofibril assembly, in Myocytes, Cardiac (PMID 30142312)
- erucic acid inhibits the reaction [Doxorubicin results in decreased cardiac myofibril assembly], in Myocytes, Cardiac (PMID 30142312)
- Doxorubicin affects carnitine metabolic process, in Heart (PMID 36100043)
- Doxorubicin affects carnitine metabolic process, in Serum (PMID 36587877)
- [Doxorubicin affects carnitine metabolic process] which affects the abundance of Acetylcarnitine, in Serum (PMID 36587877)
- [Doxorubicin affects carnitine metabolic process] which affects the abundance of Carnitine, in Serum (PMID 36587877)
- [Doxorubicin affects carnitine metabolic process] which affects the abundance of lauroylcarnitine, in Serum (PMID 36587877)
- [Doxorubicin affects carnitine metabolic process] which affects the abundance of myristoylcarnitine, in Serum (PMID 36587877)
- [Doxorubicin affects carnitine metabolic process] which affects the abundance of Palmitoylcarnitine, in Serum (PMID 36587877)
- [Doxorubicin affects carnitine metabolic process] which results in increased abundance of Carnitine, in Heart (PMID 36100043)
- [fuzi drug herbal co-treated with Huang Qi] affects the reaction [[Doxorubicin affects carnitine metabolic process] which affects the abundance of lauroylcarnitine], in Serum (PMID 36587877)
- Doxorubicin affects carnosine metabolic process, in Serum (PMID 36100043)
- Doxorubicin affects carnosine metabolic process, in Heart (PMID 36100043)
- [Doxorubicin affects carnosine metabolic process] which results in decreased abundance of N-acetylcarnosine, in Serum (PMID 36100043)
- [Doxorubicin affects carnosine metabolic process] which results in decreased abundance of N-acetylcarnosine, in Heart (PMID 36100043)
- Caffeine inhibits the reaction [Doxorubicin results in decreased cell cycle], in Leukocytes, Cell Line, Tumor (PMID 3756902)
- Doxorubicin results in decreased cell cycle, in Cell Line, Tumor (PMID 3107574)
- Doxorubicin results in decreased cell cycle, in Leukocytes, Cell Line, Tumor (PMID 3756902)
- Razoxane promotes the reaction [Doxorubicin results in decreased cell cycle], in Cell Line, Tumor (PMID 3107574)
- [Caffeine results in decreased susceptibility to Doxorubicin] which results in decreased cell death, in Leukocytes, Cell Line, Tumor (PMID 3756902)
- Doxorubicin results in increased cell death, in Intestine, Large, Cell Line, Tumor (PMID 17187072)
- Doxorubicin results in increased cell death, in Lower Extremity (PMID 17187072)
- Doxorubicin results in increased cell death, in Thymus Gland, T-Lymphocytes (PMID 10766178)
- Doxorubicin results in increased cell death, in Thymus Gland, B-Lymphocytes (PMID 10766178)
- Doxorubicin results in increased cell death, in Spleen, B-Lymphocytes (PMID 10766178)
- Doxorubicin results in increased cell death, in Spleen, T-Lymphocytes (PMID 10766178)
- Doxorubicin results in increased cell death, in Lymph Nodes, B-Lymphocytes (PMID 10766178)
- Doxorubicin results in increased cell death, in Lymph Nodes, T-Lymphocytes (PMID 10766178)
- Doxorubicin results in increased cell death, in Embryo, Mammalian, Myocytes, Cardiac, Cells, Cultured (PMID 27155237)
- Doxorubicin results in increased cell death, in Myocytes, Cardiac (PMID 35134463)
- IFNG protein inhibits the reaction [Doxorubicin results in increased cell death], in Embryo, Mammalian, Myocytes, Cardiac, Cells, Cultured (PMID 27155237)
- [Razoxane co-treated with Doxorubicin] results in increased cell death, in Cell Line, Tumor (PMID 3107574)
- SIRT4 protein inhibits the reaction [Doxorubicin results in increased cell death], in Myocytes, Cardiac (PMID 35134463)
- Trifluoperazine inhibits the reaction [[Caffeine results in decreased susceptibility to Doxorubicin] which results in decreased cell death], in Leukocytes, Cell Line, Tumor (PMID 3756902)
- Acetylcysteine inhibits the reaction [Doxorubicin results in decreased cell growth], in Myocytes, Cardiac, Cells, Cultured (PMID 29061315)
- [Caffeine co-treated with Doxorubicin] inhibits the reaction [Methylcholanthrene results in increased cell growth], in Subcutaneous Tissue (PMID 36807623)
- Caffeine promotes the reaction [Doxorubicin results in decreased cell growth], in Skin, Cell Line, Tumor (PMID 36807623)
- CALR protein affects the reaction [Doxorubicin promotes the reaction [[Chloroquine co-treated with Bortezomib] results in decreased cell growth]], in Mammary Glands, Animal, Cell Line, Tumor (PMID 30482226)
- Doxorubicin inhibits the reaction [Methylcholanthrene results in increased cell growth], in Subcutaneous Tissue (PMID 36807623)
- Doxorubicin promotes the reaction [Caffeine results in decreased cell growth], in Skin, Cell Line, Tumor (PMID 36807623)
- Doxorubicin promotes the reaction [CEBPB protein alternative form promotes the reaction [[Chloroquine co-treated with Bortezomib] results in decreased cell growth]], in Mammary Glands, Animal, Cell Line, Tumor (PMID 30482226)
- Doxorubicin promotes the reaction [[Chloroquine co-treated with Bortezomib] results in decreased cell growth], in Mammary Glands, Animal, Cell Line, Tumor (PMID 30482226)
- Doxorubicin promotes the reaction [indole-3-carbinol results in decreased cell growth], in Cell Line, Tumor (PMID 29775573)
- Doxorubicin results in decreased cell growth, in Myocytes, Cardiac, Cells, Cultured (PMID 29061315)
- Doxorubicin results in decreased cell growth, in Cell Line, Tumor (PMID 29775573)
- Doxorubicin results in decreased cell growth, in Skin, Cell Line, Tumor (PMID 36807623)
- genipin promotes the reaction [Doxorubicin results in decreased cell growth], in Myocytes, Cardiac, Cells, Cultured (PMID 29061315)
- indole-3-carbinol promotes the reaction [Doxorubicin results in decreased cell growth], in Cell Line, Tumor (PMID 29775573)
- Doxorubicin inhibits the reaction [Quercetin results in decreased cell migration], in Skin, Cell Line, Tumor (PMID 14593496)
- BRD4 mutant form promotes the reaction [Doxorubicin results in decreased cell population proliferation], in Bone and Bones, Tumor Cells, Cultured (PMID 25944566)
- [Dexrazoxane co-treated with Doxorubicin] results in increased cell population proliferation, in Bone Marrow, Erythroid Cells (PMID 30517846)
- [Doxorubicin co-treated with Staurosporine] results in decreased cell population proliferation, in Neurons, Cell Line (PMID 23293585)
- Doxorubicin promotes the reaction [CEBPB protein alternative form promotes the reaction [[Chloroquine co-treated with Bortezomib] results in decreased cell population proliferation]], in Mammary Glands, Animal, Cell Line, Tumor (PMID 30482226)
- Doxorubicin results in decreased cell population proliferation, in Cell Line, Tumor (PMID 29481770)
- Doxorubicin results in decreased cell population proliferation, in Neurons, Cell Line (PMID 23293585)
- Doxorubicin results in decreased cell population proliferation, in Bone and Bones, Tumor Cells, Cultured (PMID 25944566)
- Doxorubicin results in decreased cell population proliferation, in Lung, Cell Line, Tumor (PMID 31570982)
- Doxorubicin results in decreased cell population proliferation, in Bone Marrow (PMID 29775573)
- Doxorubicin results in decreased cell population proliferation, in Ovarian Follicle, Granulosa Cells (PMID 36925030)
- Doxorubicin results in decreased cell population proliferation, in Ovarian Follicle, Theca Cells (PMID 36925030)
- Doxorubicin results in decreased cell population proliferation, in Ovarian Follicle (PMID 36572231)
- [Doxorubicin results in decreased cell population proliferation] which results in decreased expression of PCNA protein, in Ovarian Follicle, Granulosa Cells (PMID 36925030)
- [Doxorubicin results in decreased cell population proliferation] which results in decreased expression of PCNA protein, in Ovarian Follicle, Theca Cells (PMID 36925030)
- [Doxorubicin results in decreased cell population proliferation] which results in decreased expression of PCNA protein, in Ovarian Follicle (PMID 36572231)
- Doxorubicin results in increased cell population proliferation, in Bone Marrow, Erythroid Cells (PMID 30517846)
- Doxorubicin results in increased cell population proliferation, in Heart, Connective Tissue, Fibroblasts (PMID 40035845)
- Gallic Acid inhibits the reaction [Doxorubicin results in decreased cell population proliferation], in Ovarian Follicle (PMID 36572231)
- Gallic Acid inhibits the reaction [[Doxorubicin results in decreased cell population proliferation] which results in decreased expression of PCNA protein], in Ovarian Follicle (PMID 36572231)
- [Hesperidin co-treated with Doxorubicin] results in decreased cell population proliferation, in Cell Line, Tumor (PMID 29481770)
- indole-3-carbinol inhibits the reaction [Doxorubicin results in decreased cell population proliferation], in Bone Marrow (PMID 29775573)
- [(+)-JQ1 compound co-treated with Doxorubicin] results in decreased cell population proliferation, in Bone and Bones, Tumor Cells, Cultured (PMID 25944566)
- [Razoxane co-treated with Doxorubicin] results in decreased cell population proliferation, in Cell Line, Tumor (PMID 3107574)
- Resveratrol inhibits the reaction [[Doxorubicin results in decreased cell population proliferation] which results in decreased expression of PCNA protein], in Ovarian Follicle, Granulosa Cells (PMID 36925030)
- Resveratrol inhibits the reaction [[Doxorubicin results in decreased cell population proliferation] which results in decreased expression of PCNA protein], in Ovarian Follicle, Theca Cells (PMID 36925030)
- Doxorubicin results in decreased cell redox homeostasis, in Heart (PMID 37257577)
- epalrestat analog inhibits the reaction [Doxorubicin results in decreased cell redox homeostasis], in Heart (PMID 37257577)
- Doxorubicin results in increased cellular lipid catabolic process, in Kidney (PMID 24799355)
- Meloxicam inhibits the reaction [Doxorubicin results in increased cellular lipid catabolic process], in Kidney (PMID 24799355)
- [Bortezomib co-treated with Chloroquine] promotes the reaction [Doxorubicin results in decreased cellular metabolic process], in Mammary Glands, Animal, Cell Line, Tumor (PMID 30482226)
- cibinetide inhibits the reaction [Doxorubicin results in decreased cellular metabolic process], in Mesenchymal Stem Cells, Cells, Cultured (PMID 32335150)
- Doxorubicin results in decreased cellular metabolic process, in Mammary Glands, Animal, Cell Line, Tumor (PMID 30482226)
- Doxorubicin results in decreased cellular metabolic process, in Embryo, Mammalian, Fibroblasts (PMID 31645432)
- Doxorubicin results in decreased cellular metabolic process, in Mesenchymal Stem Cells, Cells, Cultured (PMID 32335150)
- Doxorubicin results in decreased cellular metabolic process, in Connective Tissue Cells, Cell Line, Tumor (PMID 32846153)
- Doxorubicin results in decreased cellular metabolic process, in Liver, Cell Line (PMID 36811345)
- MAF1 protein affects the reaction [Doxorubicin results in decreased cellular metabolic process], in Embryo, Mammalian, Fibroblasts (PMID 31645432)
- naringin inhibits the reaction [Doxorubicin results in decreased cellular metabolic process], in Liver, Cell Line (PMID 36811345)
- retinol palmitate inhibits the reaction [Doxorubicin results in decreased cellular metabolic process], in Connective Tissue Cells, Cell Line, Tumor (PMID 32846153)
- Doxorubicin results in decreased cellular respiration, in Heart Ventricles, Mitochondria (PMID 28608983)
- Folic Acid inhibits the reaction [Doxorubicin results in decreased cellular respiration], in Heart Ventricles, Mitochondria (PMID 28608983)
- cibinetide inhibits the reaction [Doxorubicin results in increased cellular response to DNA damage stimulus], in Mesenchymal Stem Cells, Cells, Cultured (PMID 32335150)
- Doxorubicin results in increased cellular response to DNA damage stimulus, in Cell Line, Tumor (PMID 29775573)
- Doxorubicin results in increased cellular response to DNA damage stimulus, in Bone Marrow (PMID 29775573)
- Doxorubicin results in increased cellular response to DNA damage stimulus, in Mesenchymal Stem Cells, Cells, Cultured (PMID 32335150)
- Doxorubicin results in increased cellular response to DNA damage stimulus, in Blood (PMID 32846153)
- indole-3-carbinol inhibits the reaction [Doxorubicin results in increased cellular response to DNA damage stimulus], in Bone Marrow (PMID 29775573)
- indole-3-carbinol promotes the reaction [Doxorubicin results in increased cellular response to DNA damage stimulus], in Cell Line, Tumor (PMID 29775573)
- retinol palmitate inhibits the reaction [Doxorubicin results in increased cellular response to DNA damage stimulus], in Blood (PMID 32846153)
- Doxorubicin affects citrate metabolic process, in Heart (PMID 36100043)
- [Doxorubicin affects citrate metabolic process] which results in decreased abundance of Citric Acid, in Heart (PMID 36100043)
- [Doxorubicin affects citrate metabolic process] which results in decreased abundance of isocitric acid, in Heart (PMID 36100043)
- Doxorubicin affects citrate transport, in Pancreas (PMID 34057017)
- Doxorubicin affects citrate transport, in Lung (PMID 34057017)
- [Doxorubicin affects citrate transport] which results in decreased import of Gallium-67 analog, in Pancreas (PMID 34057017)
- [Doxorubicin affects citrate transport] which results in increased import of Gallium-67 analog, in Lung (PMID 34057017)
